Mechanoregulation of Vascular Endothelial Growth Factor Receptor 2 in Angiogenesis
Mechanoregulation of Vascular Endothelial Growth Factor Receptor 2 in Angiogenesis. Bronte Miller, et al. Front Cardiovasc Med. 2021;8:804934. PMC8787114, F2

Mechanosignaling in the VEGFR-2 pathway. The VEGFR-2 receptor (red) dimerizes when bound by the VEGF ligand, spans the cell membrane (blue) and possesses multiple phosphorylation sites in the intracellular domain (orange). Downstream signaling initiated by VEGFR-2 includes several known mechanotransductive proteins and enzymes (green) including the MEK/ERK, Rho/ROCK, Src, and YAP/TAZ pathways. Crosstalk between related pathways, i.e., ERK/p38, are not shown for the sake of clarity. The primary target of each pathway is identified with a dashed gray line (light blue region) and includes cytoskeletal regulation, focal adhesion regulation, and VE-cadherin signaling. Finally, resulting cellular phenotypes for each mechanosignaling pathway are indicated with a solid blue arrow in the lowest region of the figure. Figure was derived based on the following references: (, , –).

Automatic matches of the figure's words to Homo sapiens gene names (unchecked): GRB2, FYN, PAK2, CDC42, SHB, RHO, ROCK1, ROCK2, SRC, CDH5
Automatic matches of the figure's words to Mus musculus gene names (unchecked): Grb2, ras, Fyn, Pak2, Cdc42, Shb, Rho, Rock1, Rock2, Src, Cdh5
